Reaction: Reduced acceptor + D-glucono-1,5-lactone = D-glucose + Acceptor
Not balanced or not checked.

The same reaction in each source database:
- KEGG: D-Glucose + Acceptor <=> D-Glucono-1,5-lactone + Reduced acceptor

Names: D-glucose:acceptor oxidoreductase; soluble quinoprotein glucose dehydrogenase
EC numbers: 1.1.99.35 (soluble quinoprotein glucose dehydrogenase)
Source identifiers: KEGG R10411
MetaNetX MNXR113753
